MNXR158961: Taurine conjugation of S-ibuprofen

Reaction: Ibuprofen-CoA-S form (MNXM1093224) + taurine (MNXM282) = Taurine conjugate of S-ibuprofen (MNXM1094242) + CoA (MNXM727276)
Not balanced or not checked.
Compounds:
- Ibuprofen-CoA-S form (MNXM1093224; biggM:ibupcoa__S)
- taurine (MNXM282; chebi:507393), C2H7NO3S, charge 0, SMILES [NH3+]CCS(=O)(=O)[O-]
- Taurine conjugate of S-ibuprofen (MNXM1094242; biggM:tauribup__S), C15H22NO4S, charge -1, SMILES CC(C)CC1=CC=C(C(C)C([O-])=NCCS(=O)(=O)O)C=C1
- CoA (MNXM727276; chebi:57287), C21H32N7O16P3S, charge -4, SMILES CC(C)(COP(=O)([O-])OP(=O)([O-])OC[C@H]1O[C@@H](N2C=NC3=C2N=CN=C3N)[C@H](O)[C@@H]1OP(=O)([O-])[O-])[C@@H](O)C(=O)NCCC(=O)NCCS

The same reaction in each source database:
- BiGG IBUP_SCONJhep (Taurine conjugation of S-ibuprofen): Coenzyme A + H+ + Taurine conjugate of S-ibuprofen = Taurine C2H7NO3S + Ibuprofen-CoA-S form
